Reaction: H2O + D-Galactose 1-phosphate <-> Phosphate + D-Galactose (SABIO-RK)

Rattus norvegicus: inositol-phosphate phosphatase (EC 3.1.3.25), Impa1 (P97697). Source: Brain inositol monophosphatase identified as a galactose 1-phosphatase (PMID 9462881).
  D-Galactose 1-phosphate + H2O => Phosphate + D-Galactose; tissue brain; concentration(D-Galactose 1-phosphate) 0.0007 M, specific enz. activity 0.006 ± 0.00014 M